# Gfra1
Organism: Mus musculus
Protein name: GDNF family receptor alpha-1

Receptors in cell-cell communication lists:
Ncam1 (Neural cell adhesion molecule 1): listed by Baccin 2020; most lists have ligand and receptor the other way round; membrane ligand; curators' verdict: incorrect